Reaction catalysed:
- oxidized coenzyme F420-0 + FMN + H(+) = dehydro coenzyme F420-0 + FMNH2
Rhea reactions: oxidized coenzyme F420-0 + FMN + H(+) = dehydro coenzyme F420-0 + FMNH2 (RHEA:60360)
Cofactors recorded on its proteins: Mg(2+) (14), Mn(2+) (14), K(+) (14)
Pathways recorded on its proteins:
- Cofactor biosynthesis; coenzyme F420 biosynthesis (14)

Swiss-Prot proteins (14 in 14 organisms):
- Kitasatospora aureofaciens (Streptomyces aureofaciens): fbiB (Q75UN0)
- Mycobacterium avium (strain 104): fbiB (A0QKC8)
- Mycobacterium bovis (strain ATCC BAA-935 / AF2122/97): fbiB (Q7TWV3)
- Mycobacterium bovis (strain BCG / Pasteur 1173P2): fbiB (A1KNR4)
- Mycobacterium bovis (strain BCG / Tokyo 172 / ATCC 35737 / TMC 1019): fbiB (C1AH36)
- Mycobacterium leprae (strain TN): fbiB (Q9CCK2)
- Mycobacterium tuberculosis (strain ATCC 25177 / H37Ra): fbiB (A5U7T6)
- Mycobacterium tuberculosis (strain ATCC 25618 / H37Rv): fbiB (P9WP79)
- Mycobacterium tuberculosis (strain CDC 1551 / Oshkosh): fbiB (P9WP78)
- Mycolicibacterium paratuberculosis (strain ATCC BAA-968 / K-10) (Mycobacterium paratuberculosis): fbiB (Q73UJ3)
- Mycolicibacterium smegmatis (strain ATCC 700084 / mc(2)155) (Mycobacterium smegmatis): fbiB (A0QTG1)
- Nocardia farcinica (strain IFM 10152): fbiB (Q5YQS0)
- Streptomyces avermitilis (strain ATCC 31267 / DSM 46492 / JCM 5070 / NBRC 14893 / NCIMB 12804 / NRRL 8165 / MA-4680): fbiB (Q82DE3)
- Streptomyces coelicolor (strain ATCC BAA-471 / A3(2) / M145): fbiB (Q9KZK8)

This is EC 1.3.8.17, dehydro coenzyme F420 reductase.
Class: Oxidoreductases (EC 1.-.-.-) > Acting on the CH-CH group of donors (EC 1.3.-.-) > With a flavin as acceptor (EC 1.3.8.-)
Comments:
- This enzyme is involved in the biosynthesis of coenzyme F420, a redox-active cofactor found in all methanogenic archaea, as well as some eubacteria.
- In some eubacteria the enzyme is multifunctional, also catalyzing the activities of EC 6.3.2.31, and EC 6.3.2.34.
